MCF2
Type: protein
Organism: Homo sapiens
Identifier: P10911
Protein name: Proto-oncogene DBL

Targets:
MCF2 up-regulates the activity of CDC42 as a guanine nucleotide exchange factor. PMID 32203420
MCF2 up-regulates the activity of RAC1 as a guanine nucleotide exchange factor. PMID 32203420
MCF2 up-regulates the activity of RHOA as a guanine nucleotide exchange factor. PMID 32203420